Pctp (MGI:MGI:107375)
GO-CAM causal activity model. Organism: Mus musculus.

Annotated activities:
- Pctp acts causally upstream of or within cholesterol metabolic process [PMID 15845870]